Organism: Homo sapiens

Regulation collected from pathway and interaction resources:
- ID1 (DNA-binding protein inhibitor ID-1) inhibits [this complex] [SIGNOR; PMID 9242638]
- ID2 (DNA-binding protein inhibitor ID-2) inhibits [this complex] [SIGNOR; PMID 9242638]
- ID3 (DNA-binding protein inhibitor ID-3) inhibits [this complex] [SIGNOR; PMID 9242638]

Intercellular roles and location: intracellular

Target: MYOD1+TCF3
Identifier: complex of P15172_P15923